SLC5A12 (Homo sapiens): relations recorded in Recon X
The pairs below are inferred automatically from reactions and complexes. Any citations are for those, not for the pair itself.

SLC5A12 catalyses a step that follows the step catalysed by AMY1A [PMID 385176, 890964, 1372904, 1415574, 7537337, 7789985 and 6 more]; AMY1B [PMID 385176, 890964, 1372904, 1415574, 7537337, 7789985 and 6 more]; AMY1C [PMID 385176, 890964, 1372904, 1415574, 7537337, 7789985 and 6 more]; AMY2A [PMID 385176, 890964, 1372904, 1415574, 7537337, 7789985 and 6 more]; AMY2B [PMID 385176, 890964, 1372904, 1415574, 7537337, 7789985 and 6 more]; ATP1A1 [PMID 1372904, 1415574, 2430951, 2477373, 2559024, 2838329 and 20 more]; ATP1A2 [PMID 1372904, 1415574, 2430951, 2477373, 2559024, 2838329 and 20 more]; ATP1A3 [PMID 1372904, 1415574, 2430951, 2477373, 2559024, 2838329 and 20 more]; ATP1A4 [PMID 1372904, 1415574, 2430951, 2477373, 2559024, 2838329 and 20 more]; ATP1B1 [PMID 1372904, 1415574, 2430951, 2477373, 2559024, 2838329 and 20 more]; ATP1B2 [PMID 1372904, 1415574, 2430951, 2477373, 2559024, 2838329 and 20 more]; ATP1B3 [PMID 1372904, 1415574, 2430951, 2477373, 2559024, 2838329 and 20 more]; ATP1B4 [PMID 1372904, 1415574, 7537337, 7789985, 8282810, 8833915 and 6 more]; CLTRN [PMID 1372904, 1415574, 7537337, 7789985, 8282810, 11133510 and 8 more]; FASN [PMID 1372904, 1415574, 3109378, 7537337, 7789985, 8282810 and 4 more]; GANC [PMID 1372904, 1415574, 7018580, 7537337, 7789985, 8282810 and 5 more]; GBA1 [PMID 1372904, 1415574, 7537337, 7789985, 8282810, 11133510 and 4 more]; LCT [PMID 1372904, 1415574, 5774109, 7537337, 7789985, 8282810 and 4 more]; LYZL1 [PMID 385176, 890964, 1372904, 1415574, 7537337, 7789985 and 6 more]; MGAM [PMID 1372904, 1415574, 1560017, 3143729, 7537337, 7789985 and 5 more]; PGGHG [PMID 1372904, 1415574, 7537337, 7789985, 8282810, 11133510 and 3 more]; PYGB [PMID 1372904, 1415574, 3346228, 7537337, 7789985, 8282810 and 4 more]; PYGL [PMID 1372904, 1415574, 3346228, 7537337, 7789985, 8282810 and 4 more]; PYGM [PMID 1372904, 1415574, 3346228, 7537337, 7789985, 8282810 and 4 more]; RRM1 [PMID 1324004, 1372904, 1415574, 2206910, 7537337, 7789985 and 11 more].
SLC5A12 catalyses a step that follows the step catalysed by RRM2 [PMID 1324004, 1372904, 1415574, 2206910, 7537337, 7789985 and 11 more]; RRM2B [PMID 1324004, 1372904, 1415574, 2206910, 7537337, 7789985 and 11 more]; SI [PMID 1372904, 1415574, 1560017, 3143729, 7537337, 7789985 and 5 more]; SLC10A2 [PMID 1372904, 1415574, 6469982, 7537337, 7592981, 7789985 and 9 more]; SLC12A1 [PMID 1372904, 1415574, 7537337, 7629105, 7789985, 8282810 and 8 more]; SLC12A3 [PMID 1372904, 1415574, 7537337, 7789985, 8282810, 8528245 and 7 more]; SLC13A1 [PMID 1372904, 1415574, 7537337, 7789985, 8282810, 10811962 and 5 more]; SLC13A2 [PMID 1372904, 1415574, 7537337, 7789985, 8282810, 8946005 and 7 more]; SLC13A3 [PMID 1372904, 1415574, 7537337, 7789985, 8282810, 10099705 and 5 more]; SLC13A4 [PMID 1372904, 1415574, 7537337, 7789985, 8282810, 10535998 and 5 more]; SLC13A5 [PMID 1372904, 1415574, 7537337, 7789985, 8282810, 8946005 and 7 more]; SLC17A1 [PMID 1372904, 1415574, 7537337, 7789985, 8282810, 8815811 and 7 more]; SLC17A2 [PMID 1372904, 1415574, 7537337, 7789985, 8282810, 8815811 and 7 more]; SLC17A3 [PMID 1372904, 1415574, 7537337, 7789985, 8282810, 8815811 and 7 more]; SLC17A4 [PMID 1372904, 1415574, 7537337, 7789985, 8282810, 8815811 and 7 more]; SLC1A1 [PMID 1372904, 1415574, 7537337, 7789985, 8282810, 11133510 and 4 more]; SLC1A2 [PMID 1372904, 1415574, 7537337, 7789985, 8282810, 11133510 and 4 more]; SLC1A4 [PMID 1372904, 1415574, 7537337, 7789985, 8282810, 11133510 and 6 more]; SLC1A5 [PMID 1372904, 1415574, 7537337, 7789985, 8282810, 11133510 and 4 more]; SLC1A6 [PMID 1372904, 1415574, 7537337, 7789985, 8282810, 11133510 and 4 more]; SLC1A7 [PMID 1372904, 1415574, 7537337, 7789985, 8282810, 11133510 and 4 more]; SLC20A1 [PMID 1372904, 1415574, 7537337, 7789985, 8282810, 8815811 and 7 more]; SLC22A5 [PMID 1372904, 1415574, 7537337, 7789985, 8282810, 10747860 and 10 more]; SLC23A1 [PMID 1372904, 1415574, 7537337, 7789985, 8282810, 10471399 and 11 more]; SLC24A2 [PMID 1372904, 1415574, 7537337, 7789985, 8282810, 9478004 and 9 more].
SLC5A12 catalyses a step that follows the step catalysed by SLC24A3 [PMID 1372904, 1415574, 7537337, 7789985, 8282810, 9478004 and 9 more]; SLC25A20 [PMID 1372904, 1415574, 7537337, 7789985, 8282810, 10823827 and 4 more]; SLC27A2 [PMID 1372904, 1415574, 7537337, 7789985, 8282810, 10479480 and 6 more]; SLC27A3 [PMID 1372904, 1415574, 7537337, 7789985, 8282810, 9878842 and 6 more]; SLC27A4 [PMID 1372904, 1415574, 7537337, 7789985, 8282810, 9878842 and 6 more]; SLC27A5 [PMID 1372904, 1415574, 7537337, 7789985, 8282810, 10479480 and 6 more]; SLC28A2 [PMID 1372904, 1415574, 7537337, 7789985, 8282810, 11133510 and 4 more]; SLC28A3 [PMID 1372904, 1415574, 7537337, 7789985, 8282810, 11133510 and 4 more]; SLC2A1 [PMID 1372904, 1415574, 1701966, 2182619, 2656669, 3103217 and 33 more]; SLC2A10 [PMID 1372904, 1415574, 1701966, 2182619, 2656669, 3103217 and 32 more]; SLC2A11 [PMID 1372904, 1415574, 1701966, 2182619, 2656669, 3103217 and 32 more]; SLC2A12 [PMID 1372904, 1415574, 1701966, 2182619, 2656669, 3103217 and 32 more]; SLC2A14 [PMID 1372904, 1415574, 1701966, 2182619, 2656669, 3103217 and 32 more]; SLC2A2 [PMID 1372904, 1415574, 1701966, 2182619, 2656669, 3103217 and 32 more]; SLC2A3 [PMID 1372904, 1415574, 1701966, 2182619, 2656669, 3103217 and 32 more]; SLC2A4 [PMID 1372904, 1415574, 1701966, 2182619, 2656669, 3103217 and 32 more]; SLC2A6 [PMID 1372904, 1415574, 1701966, 2182619, 2656669, 3103217 and 32 more]; SLC2A7 [PMID 1372904, 1415574, 1701966, 2182619, 2656669, 3103217 and 32 more]; SLC2A8 [PMID 1372904, 1415574, 1701966, 2182619, 2656669, 3103217 and 32 more]; SLC2A9 [PMID 1372904, 1415574, 1701966, 2182619, 2656669, 3103217 and 32 more]; SLC34A2 [PMID 1372904, 1415574, 7537337, 7789985, 8282810, 8815811 and 7 more]; SLC34A3 [PMID 1372904, 1415574, 7537337, 7789985, 8282810, 8815811 and 7 more]; SLC38A1 [PMID 1348489, 1372904, 1376926, 1415574, 7534987, 7537337 and 18 more]; SLC38A2 [PMID 1348489, 1372904, 1415574, 7534987, 7537337, 7789985 and 16 more]; SLC38A3 [PMID 1372904, 1415574, 7537337, 7789985, 8282810, 10823827 and 6 more].
SLC5A12 catalyses a step that follows the step catalysed by SLC38A4 [PMID 1348489, 1372904, 1376926, 1415574, 7534987, 7537337 and 18 more]; SLC38A5 [PMID 1372904, 1415574, 7537337, 7789985, 8282810, 10823827 and 6 more]; SLC3A1 [PMID 1372904, 1415574, 7537337, 7789985, 8282810, 11133510 and 4 more]; SLC3A2 [PMID 1348489, 1372904, 1376926, 1415574, 7534987, 7537337 and 18 more]; SLC4A10 [PMID 1372904, 1415574, 7537337, 7789985, 8282810, 11133510 and 4 more]; SLC4A7 [PMID 1372904, 1415574, 7537337, 7789985, 8282810, 9235899 and 16 more]; SLC4A8 [PMID 1372904, 1415574, 7537337, 7789985, 8282810, 11133510 and 4 more]; SLC5A1 [PMID 1372904, 1415574, 2490366, 7537337, 7789985, 8063771 and 14 more]; SLC5A11 [PMID 1372904, 1415574, 7537337, 7789985, 8282810, 11133510 and 5 more]; SLC5A3 [PMID 1372904, 1415574, 2490366, 7537337, 7789985, 8063771 and 14 more]; SLC5A5 [PMID 1372904, 1415574, 2490366, 7537337, 7789985, 8063771 and 12 more]; SLC5A7 [PMID 1372904, 1415574, 7537337, 7789985, 8282810, 11027560 and 6 more]; SLC5A9 [PMID 1372904, 1415574, 7537337, 7789985, 8282810, 11133510 and 4 more]; SLC6A1 [PMID 1372904, 1415574, 7537337, 7789985, 8282810, 11133510 and 4 more]; SLC6A11 [PMID 1372904, 1415574, 7537337, 7789985, 8282810, 11133510 and 4 more]; SLC6A12 [PMID 1372904, 1415574, 7537337, 7789985, 8282810, 11133510 and 4 more]; SLC6A13 [PMID 1372904, 1415574, 7537337, 7789985, 8282810, 11133510 and 4 more]; SLC6A14 [PMID 1348489, 1372904, 1376926, 1415574, 7534987, 7537337 and 21 more]; SLC6A2 [PMID 1372904, 1415574, 7537337, 7789985, 8282810, 11133510 and 4 more]; SLC6A20 [PMID 1372904, 1415574, 7537337, 7789985, 8282810, 11133510 and 8 more]; SLC6A3 [PMID 1372904, 1415574, 7537337, 7789985, 8282810, 11133510 and 4 more]; SLC6A4 [PMID 1372904, 1415574, 7537337, 7789985, 8282810, 11133510 and 4 more]; SLC6A5 [PMID 1372904, 1415574, 7537337, 7789985, 8282810, 11133510 and 4 more]; SLC6A6 [PMID 1324004, 1372904, 1415574, 2206910, 7537337, 7789985 and 11 more]; SLC6A7 [PMID 1372904, 1415574, 7537337, 7789985, 8282810, 11133510 and 4 more].
SLC5A12 catalyses a step that follows the step catalysed by SLC6A8 [PMID 1372904, 1415574, 7537337, 7789985, 8282810, 11133510 and 4 more]; SLC7A1 [PMID 1348489, 1372904, 1376926, 1415574, 7534987, 7537337 and 18 more]; SLC7A2 [PMID 1348489, 1372904, 1376926, 1415574, 7534987, 7537337 and 18 more]; SLC7A3 [PMID 1348489, 1372904, 1376926, 1415574, 7534987, 7537337 and 18 more]; SLC7A5 [PMID 1372904, 1415574, 7537337, 7789985, 8282810, 11133510 and 5 more]; SLC7A6 [PMID 1372904, 1415574, 7537337, 7789985, 8282810, 11133510 and 7 more]; SLC7A7 [PMID 1372904, 1415574, 7537337, 7789985, 8282810, 11133510 and 6 more]; SLC7A9 [PMID 1372904, 1415574, 7537337, 7789985, 8282810, 11133510 and 4 more]; SLC8A2 [PMID 1372904, 1415574, 2484986, 7537337, 7789985, 8282810 and 5 more]; SLC9A1 [PMID 1372904, 1415574, 2536298, 2581505, 7537337, 7631746 and 12 more]; SLC9A2 [PMID 1372904, 1415574, 2536298, 2581505, 7537337, 7631746 and 12 more]; SLC9A3 [PMID 1372904, 1415574, 2536298, 2581505, 7537337, 7631746 and 12 more]; SLC9A4 [PMID 1372904, 1415574, 2536298, 2581505, 7537337, 7631746 and 12 more]; SLC9A7 [PMID 1372904, 1415574, 7537337, 7789985, 8282810, 11133510 and 5 more]; SLC9A8 [PMID 1372904, 1415574, 7537337, 7789985, 8282810, 11133510 and 5 more]; TREH [PMID 1372904, 1415574, 7537337, 7789985, 8282810, 9427547 and 5 more].
SLC5A12 catalyses a step that precedes the step catalysed by ACO1 [PMID 1372904, 1415574, 7061426, 7150652, 7537337, 7789985 and 7 more]; ACO2 [PMID 1372904, 1415574, 7061426, 7150652, 7537337, 7789985 and 7 more]; ACSL1 [PMID 1372904, 1415574, 7061426, 7150652, 7537337, 7789985 and 7 more]; ACSL3 [PMID 1372904, 1415574, 7061426, 7150652, 7537337, 7789985 and 7 more]; ACSL4 [PMID 1372904, 1415574, 7061426, 7150652, 7537337, 7789985 and 7 more]; ACSL5 [PMID 1372904, 1415574, 7061426, 7150652, 7537337, 7789985 and 7 more]; AKR1A1 [PMID 1372904, 1415574, 7537337, 7789985, 8282810, 9823300 and 5 more]; AKR1B1 [PMID 1372904, 1415574, 7537337, 7789985, 8282810, 9823300 and 5 more]; AKR7A2 [PMID 1372904, 1415574, 7537337, 7789985, 8282810, 9823300 and 5 more]; AMY1A [PMID 385176, 890964, 1372904, 1415574, 7537337, 7789985 and 6 more]; AMY1B [PMID 385176, 890964, 1372904, 1415574, 7537337, 7789985 and 6 more]; AMY1C [PMID 385176, 890964, 1372904, 1415574, 7537337, 7789985 and 6 more]; AMY2A [PMID 385176, 890964, 1372904, 1415574, 7537337, 7789985 and 6 more]; AMY2B [PMID 385176, 890964, 1372904, 1415574, 7537337, 7789985 and 6 more]; ATP1A1 [PMID 1372904, 1415574, 2430951, 2477373, 2559024, 2838329 and 20 more]; ATP1A2 [PMID 1372904, 1415574, 2430951, 2477373, 2559024, 2838329 and 20 more]; ATP1A3 [PMID 1372904, 1415574, 2430951, 2477373, 2559024, 2838329 and 20 more]; ATP1A4 [PMID 1372904, 1415574, 2430951, 2477373, 2559024, 2838329 and 20 more]; ATP1B1 [PMID 1372904, 1415574, 2430951, 2477373, 2559024, 2838329 and 20 more]; ATP1B2 [PMID 1372904, 1415574, 2430951, 2477373, 2559024, 2838329 and 20 more]; ATP1B3 [PMID 1372904, 1415574, 2430951, 2477373, 2559024, 2838329 and 20 more]; ATP1B4 [PMID 1372904, 1415574, 7537337, 7789985, 8282810, 8833915 and 6 more]; CLTRN [PMID 1372904, 1415574, 7537337, 7789985, 8282810, 11133510 and 8 more]; FASN [PMID 1372904, 1415574, 3109378, 7537337, 7789985, 8282810 and 4 more]; HK1 [PMID 1372904, 1415574, 7537337, 7789985, 8282810, 11133510 and 3 more].
SLC5A12 catalyses a step that precedes the step catalysed by HK2 [PMID 1372904, 1415574, 7537337, 7789985, 8282810, 11133510 and 3 more]; HK3 [PMID 1372904, 1415574, 7537337, 7789985, 8282810, 11133510 and 3 more]; HKDC1 [PMID 1372904, 1415574, 7537337, 7789985, 8282810, 11133510 and 3 more]; LYZL1 [PMID 385176, 890964, 1372904, 1415574, 7537337, 7789985 and 6 more]; RRM1 [PMID 1324004, 1372904, 1415574, 2206910, 7537337, 7789985 and 11 more]; RRM2 [PMID 1324004, 1372904, 1415574, 2206910, 7537337, 7789985 and 11 more]; RRM2B [PMID 1324004, 1372904, 1415574, 2206910, 7537337, 7789985 and 11 more]; SLC10A2 [PMID 1372904, 1415574, 6469982, 7537337, 7592981, 7789985 and 9 more]; SLC12A1 [PMID 1372904, 1415574, 7537337, 7629105, 7789985, 8282810 and 8 more]; SLC12A3 [PMID 1372904, 1415574, 7537337, 7789985, 8282810, 8528245 and 7 more]; SLC13A1 [PMID 1372904, 1415574, 7537337, 7789985, 8282810, 10811962 and 5 more]; SLC13A2 [PMID 1372904, 1415574, 7537337, 7789985, 8282810, 8946005 and 7 more]; SLC13A3 [PMID 1372904, 1415574, 7537337, 7789985, 8282810, 10099705 and 5 more]; SLC13A4 [PMID 1372904, 1415574, 7537337, 7789985, 8282810, 10535998 and 5 more]; SLC13A5 [PMID 1372904, 1415574, 7537337, 7789985, 8282810, 8946005 and 7 more]; SLC17A1 [PMID 1372904, 1415574, 7537337, 7789985, 8282810, 8815811 and 7 more]; SLC17A2 [PMID 1372904, 1415574, 7537337, 7789985, 8282810, 8815811 and 7 more]; SLC17A3 [PMID 1372904, 1415574, 7537337, 7789985, 8282810, 8815811 and 9 more]; SLC17A4 [PMID 1372904, 1415574, 7537337, 7789985, 8282810, 8815811 and 7 more]; SLC1A1 [PMID 1372904, 1415574, 7537337, 7789985, 8282810, 11133510 and 4 more]; SLC1A2 [PMID 1372904, 1415574, 7537337, 7789985, 8282810, 11133510 and 4 more]; SLC1A4 [PMID 1372904, 1415574, 7537337, 7789985, 8282810, 11133510 and 6 more]; SLC1A5 [PMID 1372904, 1415574, 7537337, 7789985, 8282810, 11133510 and 4 more]; SLC1A6 [PMID 1372904, 1415574, 7537337, 7789985, 8282810, 11133510 and 4 more]; SLC1A7 [PMID 1372904, 1415574, 7537337, 7789985, 8282810, 11133510 and 4 more].
SLC5A12 catalyses a step that precedes the step catalysed by SLC20A1 [PMID 1372904, 1415574, 7537337, 7789985, 8282810, 8815811 and 7 more]; SLC22A5 [PMID 1372904, 1415574, 7537337, 7789985, 8282810, 10747860 and 10 more]; SLC23A1 [PMID 1372904, 1415574, 7537337, 7789985, 8282810, 10471399 and 11 more]; SLC24A2 [PMID 1372904, 1415574, 7537337, 7789985, 8282810, 9478004 and 9 more]; SLC24A3 [PMID 1372904, 1415574, 7537337, 7789985, 8282810, 9478004 and 9 more]; SLC25A20 [PMID 1372904, 1415574, 7537337, 7789985, 8282810, 10823827 and 4 more]; SLC27A2 [PMID 1372904, 1415574, 7061426, 7150652, 7537337, 7789985 and 10 more]; SLC27A3 [PMID 1372904, 1415574, 7537337, 7789985, 8282810, 9878842 and 6 more]; SLC27A4 [PMID 1372904, 1415574, 7537337, 7789985, 8282810, 9878842 and 6 more]; SLC27A5 [PMID 1372904, 1415574, 7537337, 7789985, 8282810, 10479480 and 6 more]; SLC28A2 [PMID 1372904, 1415574, 7537337, 7789985, 8282810, 11133510 and 4 more]; SLC28A3 [PMID 1372904, 1415574, 7537337, 7789985, 8282810, 11133510 and 4 more]; SLC2A1 [PMID 1372904, 1415574, 1701966, 2182619, 2656669, 3103217 and 33 more]; SLC2A10 [PMID 1372904, 1415574, 1701966, 2182619, 2656669, 3103217 and 32 more]; SLC2A11 [PMID 1372904, 1415574, 1701966, 2182619, 2656669, 3103217 and 32 more]; SLC2A12 [PMID 1372904, 1415574, 1701966, 2182619, 2656669, 3103217 and 32 more]; SLC2A14 [PMID 1372904, 1415574, 1701966, 2182619, 2656669, 3103217 and 32 more]; SLC2A2 [PMID 1372904, 1415574, 1701966, 2182619, 2656669, 3103217 and 32 more]; SLC2A3 [PMID 1372904, 1415574, 1701966, 2182619, 2656669, 3103217 and 32 more]; SLC2A4 [PMID 1372904, 1415574, 1701966, 2182619, 2656669, 3103217 and 32 more]; SLC2A6 [PMID 1372904, 1415574, 1701966, 2182619, 2656669, 3103217 and 32 more]; SLC2A7 [PMID 1372904, 1415574, 1701966, 2182619, 2656669, 3103217 and 32 more]; SLC2A8 [PMID 1372904, 1415574, 1701966, 2182619, 2656669, 3103217 and 32 more]; SLC2A9 [PMID 1372904, 1415574, 1701966, 2182619, 2656669, 3103217 and 32 more]; SLC34A2 [PMID 1372904, 1415574, 7537337, 7789985, 8282810, 8815811 and 7 more].
SLC5A12 catalyses a step that precedes the step catalysed by SLC34A3 [PMID 1372904, 1415574, 7537337, 7789985, 8282810, 8815811 and 7 more]; SLC38A1 [PMID 1348489, 1372904, 1376926, 1415574, 7534987, 7537337 and 18 more]; SLC38A2 [PMID 1348489, 1372904, 1415574, 7534987, 7537337, 7789985 and 16 more]; SLC38A3 [PMID 1372904, 1415574, 7537337, 7789985, 8282810, 10823827 and 6 more]; SLC38A4 [PMID 1348489, 1372904, 1376926, 1415574, 7534987, 7537337 and 18 more]; SLC38A5 [PMID 1372904, 1415574, 7537337, 7789985, 8282810, 10823827 and 6 more]; SLC3A1 [PMID 1372904, 1415574, 7537337, 7789985, 8282810, 11133510 and 4 more]; SLC3A2 [PMID 1348489, 1372904, 1376926, 1415574, 7534987, 7537337 and 18 more]; SLC4A10 [PMID 1372904, 1415574, 7537337, 7789985, 8282810, 11133510 and 4 more]; SLC4A7 [PMID 1372904, 1415574, 7537337, 7789985, 8282810, 9235899 and 16 more]; SLC4A8 [PMID 1372904, 1415574, 7537337, 7789985, 8282810, 11133510 and 4 more]; SLC5A1 [PMID 1372904, 1415574, 2490366, 7537337, 7789985, 8063771 and 14 more]; SLC5A11 [PMID 1372904, 1415574, 7537337, 7789985, 8282810, 11133510 and 5 more]; SLC5A3 [PMID 1372904, 1415574, 2490366, 7537337, 7789985, 8063771 and 14 more]; SLC5A5 [PMID 1372904, 1415574, 2490366, 7537337, 7789985, 8063771 and 12 more]; SLC5A7 [PMID 1372904, 1415574, 7537337, 7789985, 8282810, 11027560 and 6 more]; SLC5A9 [PMID 1372904, 1415574, 7537337, 7789985, 8282810, 11133510 and 4 more]; SLC6A1 [PMID 1372904, 1415574, 7537337, 7789985, 8282810, 11133510 and 4 more]; SLC6A11 [PMID 1372904, 1415574, 7537337, 7789985, 8282810, 11133510 and 4 more]; SLC6A12 [PMID 1372904, 1415574, 7537337, 7789985, 8282810, 11133510 and 4 more]; SLC6A13 [PMID 1372904, 1415574, 7537337, 7789985, 8282810, 11133510 and 4 more]; SLC6A14 [PMID 1348489, 1372904, 1376926, 1415574, 7534987, 7537337 and 21 more]; SLC6A2 [PMID 1372904, 1415574, 7537337, 7789985, 8282810, 11133510 and 4 more]; SLC6A20 [PMID 1372904, 1415574, 7537337, 7789985, 8282810, 11133510 and 8 more]; SLC6A3 [PMID 1372904, 1415574, 7537337, 7789985, 8282810, 11133510 and 4 more].
SLC5A12 catalyses a step that precedes the step catalysed by SLC6A4 [PMID 1372904, 1415574, 7537337, 7789985, 8282810, 11133510 and 4 more]; SLC6A5 [PMID 1372904, 1415574, 7537337, 7789985, 8282810, 11133510 and 4 more]; SLC6A6 [PMID 1324004, 1372904, 1415574, 2206910, 7537337, 7789985 and 11 more]; SLC6A7 [PMID 1372904, 1415574, 7537337, 7789985, 8282810, 11133510 and 4 more]; SLC6A8 [PMID 1372904, 1415574, 7537337, 7789985, 8282810, 11133510 and 4 more]; SLC7A1 [PMID 1348489, 1372904, 1376926, 1415574, 7534987, 7537337 and 18 more]; SLC7A2 [PMID 1348489, 1372904, 1376926, 1415574, 7534987, 7537337 and 18 more]; SLC7A3 [PMID 1348489, 1372904, 1376926, 1415574, 7534987, 7537337 and 18 more]; SLC7A5 [PMID 1372904, 1415574, 7537337, 7789985, 8282810, 11133510 and 5 more]; SLC7A6 [PMID 1372904, 1415574, 7537337, 7789985, 8282810, 11133510 and 7 more]; SLC7A7 [PMID 1372904, 1415574, 7537337, 7789985, 8282810, 11133510 and 6 more]; SLC7A9 [PMID 1372904, 1415574, 7537337, 7789985, 8282810, 11133510 and 4 more]; SLC8A2 [PMID 1372904, 1415574, 2484986, 7537337, 7789985, 8282810 and 5 more]; SLC9A1 [PMID 1372904, 1415574, 2536298, 2581505, 7537337, 7631746 and 12 more]; SLC9A2 [PMID 1372904, 1415574, 2536298, 2581505, 7537337, 7631746 and 12 more]; SLC9A3 [PMID 1372904, 1415574, 2536298, 2581505, 7537337, 7631746 and 12 more]; SLC9A4 [PMID 1372904, 1415574, 2536298, 2581505, 7537337, 7631746 and 12 more]; SLC9A7 [PMID 1372904, 1415574, 7537337, 7789985, 8282810, 11133510 and 7 more]; SLC9A8 [PMID 1372904, 1415574, 7537337, 7789985, 8282810, 11133510 and 6 more].
SLC5A12 controls transport of the chemical D-glucopyranose [PMID 1372904, 1415574, 7537337, 7789985, 8282810, 11133510 and 3 more]; Sodium [PMID 1372904, 1415574, 7537337, 7789985, 8282810, 11133510 and 3 more].